Organism: Arabidopsis thaliana
Source: PlantGSEA

Genes (278):
4CL1, AAE1, ABA4, ABCB1, ABCG24, ABIL1, AGL91, AGP16, AGP25, AGP27, AKN2, APK, APR1, APRR2, APS2, ARAB-1, ARL, ASIL1, AT1G01490, AT1G04770, AT1G09250, AT1G10050, AT1G10150, AT1G11700, AT1G12460,
AT1G14770, AT1G17990, AT1G18010, AT1G18680, AT1G21560, AT1G23030, AT1G27210, AT1G28680, AT1G29430, AT1G29500, AT1G30550, AT1G33055, AT1G33070, AT1G33780, AT1G34010, AT1G36730, AT1G42480, AT1G55360, AT1G55960, AT1G56700, AT1G60010, AT1G62250, AT1G66250, AT1G66900, AT1G67480,
AT1G68585, AT1G68780, AT1G72430, AT1G72950, AT1G77020, AT1G77840, AT1G78110, AT1G78990, AT1G79720, AT1G80180, AT2G02520, AT2G03750, AT2G04690, AT2G23900, AT2G24280, AT2G29340, AT2G30460, AT2G31790, AT2G34150, AT2G34620, AT2G38160, AT2G38970, AT2G39440, AT2G41550, AT2G42760,
AT2G43870, AT2G44300, AT2G44380, AT3G01360, AT3G01690, AT3G01980, AT3G02300, AT3G02910, AT3G05230, AT3G06440, AT3G06470, AT3G06770, AT3G07140, AT3G11290, AT3G14920, AT3G19850, AT3G22540, AT3G22550, AT3G22970, AT3G23880, AT3G24040, AT3G25290, AT3G25570, AT3G26510, AT3G26890,
AT3G28040, AT3G45710, AT3G45800, AT3G46540, AT3G47560, AT3G51950, AT3G60290, AT3G61210, AT3G61820, AT3G61950, AT4G02540, AT4G04750, AT4G05460, AT4G10060, AT4G10270, AT4G12690, AT4G13050, AT4G15960, AT4G19160, AT4G19420, AT4G19530, AT4G19670, AT4G25150, AT4G26950, AT4G28100,
AT4G29890, AT4G30320, AT4G30993, AT4G34770, AT4G34920, AT4G37550, AT4G38840, AT4G39900, AT5G02760, AT5G06790, AT5G07820, AT5G12900, AT5G13090, AT5G13890, AT5G14430, AT5G16940, AT5G18630, AT5G19630, AT5G25630, AT5G26960, AT5G27950, AT5G33280, AT5G37930, AT5G42680, AT5G44680,
AT5G47830, AT5G48560, AT5G49100, AT5G50330, AT5G52280, AT5G53020, AT5G53030, AT5G53750, AT5G56380, AT5G57760, AT5G58930, AT5G62930, AT5G63480, AT5G66985, ATBETAFRUCT4, ATHB13, ATMAP65-6, BCE2, BEE1, BEE3, BEH1, BGAL4, bHLH093, BLOS1, BRH1,
BXL1, CB5-C, CBL6, CID8, CKX6, CLE41, CLH1, CPD, CPK23, CSLA11, CSLC04, CYP709B3, CYP710A2, CYP711A1, CYP721A1, CYP79B2, CYP83B1, CYP96A12, CYSD2, DCF, DFL1, DRT100, ESE3, EXPA1, EXPA6,
FAO3, FDM5, FMO GS-OX1, FMO GS-OX3, FXG1, GAI, GDU4, GH3.17, GH3.9, GSTU27, GT2, GT72B1, GTE2, GTL1, HCD1, HHP3, HK2, IAGLU, ICK1, IPMI1, KAN, KCS12, KUF1, LAG1, LBD37,
LNG2, LSH4, MEB1, MHK, MOS2, MUTE, NAC041, NIMIN-3, OPT4, P1R1, PAO4, PAP15, PD1, PERK14, PFK1, PIN4, PLA-I{gamma}1, PMI2, PYL1, QKY, RDM1, RKL1, RLP37, RMA2, RPA70D,
RR10, RR16, SARK, SAUR36, SERK2, SKIP5, SMO1-2, SOT16, SOT17, SOT18, SPL2, STP7, TBL35, TET10, TPPB, TPPD, UBA1A, UBC5, UGT72E2, UGT74B1, UGT88A1, UMAMIT41, UTR3, VTC5, WAK2,
WPP1, YSL6, ZIP11

Down-regulated Gene List-Cold (Table S 6 PubmedID:16214899)

Gene set: LEE_COLD_DN
To understand the gene network controlling tolerance to cold stress, we performed an Arabidopsis thaliana genome transcript expression profile using Affymetrix GeneChips that contain 24,000 genes. We statistically determined 939 cold-regulated genes with 655 upregulated and 284 downregulated. A large number of early cold-responsive genes encode transcription factors that likely control late-responsive genes, suggesting a multitude of transcriptional cascades. In addition, many genes involved in chromatin level and posttranscriptional regulation were also cold regulated, suggesting their involvement in cold-responsive gene regulation. A number of genes important for the biosynthesis or signaling of plant hormones, such as abscisic acid, gibberellic acid, and auxin, are regulated by cold stress, which is of potential importance in coordinating cold tolerance with growth and development. We compared the cold-responsive transcriptomes of the wild type and inducer of CBF expression 1 (ice1), a mutant defective in an upstream transcription factor required for chilling and freezing tolerance. The transcript levels of many cold-responsive genes were altered in the ice1 mutant not only during cold stress but also before cold treatments. Our study provides a global picture of the Arabidopsis cold-responsive transcriptome and its control by ICE1 and will be valuable for understanding gene regulation under cold stress and the molecular mechanisms of cold tolerance
Authors: Liming Lai and Xijin Ge
Collection: Literature
